Organism: Saccharomyces cerevisiae
Category: Metabolite Pathway / Metabolic

Description:
Sphingolipids have important structural and functional roles. They can be associated with membrane cholesterol and assist in forming specialized membrane domains. Sphingolipids, similar to phospholipids, have a polar head group with two nonpolar tails. Sphingolipids differ from phospholipids by their sphingosine core, a long-chain amino alcohol. sphingomyelins and glycosphingolipids are sphingolipids. Sphingolipids are produced in the endoplasmic reticulum. Sphinoglipid synthesis begins with palmitoyl-CoA and serine producing 3-keto-dihydrosphingosine by serine palmitoyltransferase. 3-Keto-dihydrosphingosine is then reduced to dihydrosphingosine which is then acylated to form dihydroceramide. Dihydroceramide is then dehyrogenated to ceramide. Ceramides are a sphingosine and fatty acid connected by an amide bond and can be produced by metabolism of sphingolipids. Ceramide can also be broken down back to sphingosine. Ceramide gets transported to the Golgi where it forms sphingomyelin or glycosphingolipids. From the Golgi, these products are transported by vesicles to specialized membrane domains.

Steps:
1. Palmityl-CoA + L-Serine => 3-Dehydrosphinganine + Carbon dioxide; catalyst: Serine palmitoyltransferase 1 (LCB1); EC 2.3.1.50; in Cytosol
2. Sphinganine 1-phosphate + Adenosine diphosphate => Adenosine triphosphate + Sphinganine; EC 3.1.3.-; in Endoplasmic Reticulum
3. Sphinganine + NADPH => 3-Dehydrosphinganine + NADP; EC 1.1.1.102; in Cytosol
4. Sphinganine + Adenosine triphosphate => Adenosine diphosphate + Sphinganine 1-phosphate; EC 2.7.1.91; in Cytosol
5. Sphinganine 1-phosphate + Water => Phosphate + Sphinganine; EC 3.1.3.4; in Cell Membrane
6. Sphinganine + Succinyl-CoA => Coenzyme A + Dihydroceramide; catalyst: Acyl-CoA-dependent ceramide synthase (LAG1, LAC1); EC 2.3.1.24
7. Dihydroceramide => Sphinganine; EC 3.5.1.-
8. Sphinganine + Hydrogen Ion + Oxygen + Ferrocytochrome <=> Water + Phytosphingosine + ferricytochrome c; catalyst: sphinganine C4-monooxygenase (SUR2); EC 1.-.-.-
9. Sphinganine 1-phosphate => Palmitaldehyde + O-Phosphoethanolamine; EC 4.1.2.27; in Endoplasmic Reticulum Membrane
10. Ceramide (d18:1/18:0) + PC(15:0/18:2(9Z,12Z)) => SM(d18:1/18:0) + Galactosylglycerol; EC 2.7.8.27; in Golgi apparatus
11. Water + SM(d18:1/18:0) => Ceramide (d18:1/18:0) + Phosphorylcholine; EC 3.1.4.12; in Golgi apparatus
12. Sphingosine 1-phosphate => Palmitaldehyde + O-Phosphoethanolamine; EC 4.1.2.27; in Endoplasmic Reticulum Membrane
13. Sphingosine + Adenosine triphosphate => Sphingosine 1-phosphate + Adenosine diphosphate; EC 2.7.1.91; in Endoplasmic Reticulum Membrane
14. Sphingosine 1-phosphate + Adenosine diphosphate => Sphingosine + Adenosine triphosphate; EC 3.1.3.-; in Endoplasmic Reticulum Membrane
15. Phosphate + Sphingosine => Sphingosine 1-phosphate + Water; EC 3.1.3.4; in Cell Membrane

Regulation:
Activation (+): L-Serine; Glycine and Serine Metabolism

Linked pathways:
Glycine and Serine Metabolism (SMP0121140)

Proteins:
Serine palmitoyltransferase 1 (LCB1, P25045); sphinganine C4-monooxygenase (SUR2, P38992); Acyl-CoA-dependent ceramide synthase 2 (LAC1, P28496); Acyl-CoA-dependent ceramide synthase (LAG1, P38703)

Metabolites:
3-Dehydrosphinganine; Adenosine diphosphate; Adenosine triphosphate; Carbon dioxide; Ceramide (d18:1/18:0); Coenzyme A; Dihydroceramide; Ferrocytochrome; Galactosylglycerol; Hydrogen Ion; L-Serine; NADP; NADPH; O-Phosphoethanolamine; Oxygen; PC(15:0/18:2(9Z,12Z)); Palmitaldehyde; Palmityl-CoA; Phosphate; Phosphorylcholine; Phytosphingosine; SM(d18:1/18:0); Sphinganine; Sphinganine 1-phosphate; Sphingosine; Sphingosine 1-phosphate; Succinyl-CoA; Water; ferricytochrome c

References:
PMID 26594106, PMID 22982021, PMID 8195187, PMID 11694577, PMID 12151215, PMID 8488728, PMID 8196765, PMID 24374639, PMID 8868422, PMID 9169867

Pathway: Sphingolipid Metabolism (SMP0002378, PW002479)